Regulon: ExuR regulon
Organism: Bacillus subtilis subsp. subtilis str. 168
Source: RegPrecise 3
Regulator type: Transcription factor
Regulation mode: repressor
Size: 10 genes in 1 operons
Method: comparative genomics reconstruction; positions are relative to the first gene's start codon
Biological process: Glucuronate utilization; Galacturonate utilization
Effector: Glucuronate; Galacturonate
Regulator family: LacI
Regulator locus tag: BSU12370
Regulog: ExuR - Bacillales

Regulated operons:
Operon uxaC-exuM-yjmC-yjmD-uxuA-uxuB-exuT-exuR-uxaB-uxaA
  Site: ATGTTAACGTTAACAT at -45 (score 6.5)
  uxaC (BSU12300): Uronate isomerase (EC 5.3.1.12)
  exuM (BSU12310): Putative Na+:altronate/mannonate symporter
  yjmC (BSU12320): Ureidoglycolate dehydrogenase
  yjmD (BSU12330): Predicted mannuronate reductase (EC 1.1.1.131)
  uxuA (BSU12340): Mannonate dehydratase (EC 4.2.1.8)
  uxuB (BSU12350): D-mannonate oxidoreductase (EC 1.1.1.57)
  exuT (BSU12360): Hexuronate transporter
  exuR (BSU12370): Transcriptional regulator of hexuronate utilization, LacI family
  uxaB (BSU12380): Altronate oxidoreductase (EC 1.1.1.58)
  uxaA (BSU12390): Altronate hydrolase (EC 4.2.1.7)
